Enzyme: aminocarboxymuconate-semialdehyde decarboxylase
EC 4.1.1.45
Class: Lyases > Carbon-carbon lyases > Carboxy-lyases
Systematic name: 2-amino-3-(3-oxoprop-1-en-1-yl)but-2-enedioate carboxy-lyase (2-aminomuconate-semialdehyde-forming)
Also called: picolinic acid carboxylase; picolinic acid decarboxylase; alpha-amino-beta-carboxymuconate-epsilon-semialdehade decarboxylase; alpha-amino-beta-carboxymuconate-epsilon-semialdehyde beta-decarboxylase; 2-amino-3-(3-oxoprop-2-enyl)but-2-enedioate carboxy-lyase; 2-amino-3-(3-oxoprop-1-en-1-yl)but-2-enedioate carboxy-lyase

Reaction
2-amino-3-(3-oxoprop-1-en-1-yl)but-2-enedioate = 2-aminomuconate semialdehyde + CO2

Reactions in KEGG
2-Amino-3-carboxymuconate semialdehyde <=> 2-Aminomuconate semialdehyde + CO2 (R04323)

Substrates
2-amino-3-(3-oxoprop-1-en-1-yl)but-2-enedioate

Products
2-aminomuconate semialdehyde; CO2

Pathways
Tryptophan metabolism (map00380)
Metabolic pathways (map01100)

Comment
Product rearranges non-enzymically to picolinate.

Orthologs
aminocarboxymuconate-semialdehyde decarboxylase (ACMSD, K03392): human ACMSD

History
EC 4.1.1.45 created 1972

References
ICHIYAMA A et al. STUDIES ON THE METABOLISM OF THE BENZENE RING OF TRYPTOPHAN IN MAMMALIAN TISSUES. II. ENZYMIC FORMATION OF ALPHA-AMINOMUCONIC ACID FROM 3-HYDROXYANTHRANILIC ACID. J Biol Chem 240:740-9 (1965) PMID:14275130
